Pathway figure: Direct and Indirect Roles of the LTBR Pathway in Central Tolerance Induction
Paper: Direct and Indirect Roles of the LTβR Pathway in Central Tolerance Induction. Mingzhao Zhu, et al. Trends Immunol. ;31(9):325-331. PMC2933296, F1

Caption: LTβR signaling regulates mTECs development and function in various ways. LTβR controls mTECs differentiation, however, it remains unknown at which stage and how LTβR controls this process. LTβR is not essential for Aire thymic expression but is indeed essential for expression of some Aire-dependent and Aire-independent TRA on a per cell basis. In addition, LTβR might have more impact on TRA expression in certain subsets of mTECs than others. The underlying molecular mechanism remains to be determined. LTβR signaling also controls mTECs organization and chemokine production, which may indirectly regulate thymocyte migration or TRA expression and presentation to developing thymocytes. It is unclear which cells deliver which ligand(s) to LTβR for control of mTEC differentiation, TRA and chemokine expression; LT seems to play only a partial role. It is also intriguing whether TCR-pMHC interaction between thymocytes and mTECs is required for LTβR to exert its roles.
